Urea cycle/amino group metabolism in Plasmodium cynomolgi strain B
Subsystem of iAM_Pc455, a genome-scale metabolic model of Plasmodium cynomolgi strain B. It holds 2 reactions and 2 genes.
The model file names no subsystems; reactions are grouped by the subsystem or pathway that their identifiers have in BiGG, VMH, KEGG or MetaCyc, so a group may be only a fragment of its pathway.

reaction | equation | compartment | EC | gene rule | PMID
SPRMS: Spermine synthase | S-Adenosylmethioninamine + Spermidine -> 5-Methylthioadenosine + H+ + Spermine | cytosol | 2.5.1.22, 2.5.1.16 | PCYB_093520 | -
ARGN: Arginase | L-Arginine + H2O -> Ornithine + Urea | cytosol | 3.5.3.1 | PCYB_071440 | -